D-aminoacyl-tRNA deacylase (EC 3.1.1.96): catalytic mechanism

YihZ, a D-Tyr-tRNA(Tyr) deacylase from Haemophilus influenzae is an 'editing enzyme'. It removes D-tyrosine and other D-amino acids from charged tRNAs, thereby preventing incorrect incorporation of D-amino acids in proteins. This is important, as the presence of D-amino acids can impair correct folding of proteins. Any incorrectly charged tRNA must be removed, and YihZ catalyses the hydrolysis of the ester link between D-Tyr and tRNA. This enzyme exhibits broad specificity towards D-amino acids, but it is inactive toward L-aminoacylated tRNAs and N-blocked D-aminoacylated tRNAs.
Reference protein: D-aminoacyl-tRNA deacylase, dtd (P44814) of Haemophilus influenzae (strain ATCC 51907 / DSM 11121 / KW20 / Rd)
Reaction: 3'-(D-alpha-aminoacyl)adenylyl zwitterionic group (CHEBI:79333) + water (CHEBI:15377) => D-alpha-amino acid zwitterion (CHEBI:59871) + hydron (CHEBI:15378) + AMP 3'-end(1-) residue (CHEBI:78442)

Mechanism proposal 1 (rating 2 of 3): Thr 80 is substrate assisted, its deprotonation by the deprotonated amino nitrogen atom of D-Tyr activates it for nucleophilic attack. The hydroxyl group of Thr 80 nucleophilically attacks the carbonyl carbon of D-Tyr, forming a negatively charged, tetrahedral intermediate. This intermediate is stabilised by the oxyanion hole which is composed of the main chain amides of Thr 80 and Phe 79, and the side chain of Gln 78. As the carbonyl is reformed, the ester link is broken, and the leaving group tRNA molecule is protonated by the substrate D-Tyr. D-Tyr then assists again by deprotonating a water molecule, activating it for nucleophilic attack on the D-Tyr carbonyl carbon. Nucleophilic attack results in another negatively charged, tetrahedral intermediate which is again stabilised by the oxyanion hole. As the carbonyl is reformed, the link to Thr 80 is broken, and Thr 80 is re-protonated by the D-Tyr amino nitrogen.
Step 1. The amino nitrogen of D-Tyr deprotonates Thr80 which can then nucleophilically attack the carbon of the carbonyl.
Step 2. The amino group of D-tyr protonates the oxygen of the ester bond which initiates an elimination from the oxyanion and results in the cleavage of the t-RNA-Tyr bond.
Step 3. D-Tyr's amino group deprotonates a water which activates it to nucleophilically attack the carbonyl carbon.
Step 4. The amino group protonates the oxygen of Thr80 which initiates another elimination from the oxyanion which results in the cleavage of the acyl-enzyme bond.
Chemical components: bimolecular nucleophilic addition, enzyme-substrate complex formation, overall product formed, native state of enzyme regenerated, unimolecular elimination by the conjugate base, intermediate collapse, heterolysis, overall reactant used, intermediate formation, proton transfer
References: A Catalytic Mechanism for D-Tyr-tRNATyrDeacylase Based on the Crystal Structure of Hemophilus influenzae HI0670 (PMID:12571243); Ligand-bound structures provide atomic snapshots for the catalytic mechanism of D-amino acid deacylase. (PMID:20007323)

Mechanism proposal 2 (rating 2 of 3): Some experiments have shown that mutation of Thr80 does not reduce the activity enough of the enzyme and in fact the deacylation still occurs with a mutated Threonine. Therefore this suggests that it is not involved in the catalytic mechanism. Instead an RNA-assisted catalytic mechanism implicating the role of 2′-OH in activating a water molecule for catalysis has been proposed. The 2′-OH of the terminal ribose would activate a water molecule, which in turn makes a nucleophilic attack on the carbonyl carbon of the substrate. The resultant tetrahedral transition state would be stabilized by the oxyanion hole formed by main chain nitrogen atoms of Phe 79 and Thr 80 and Gln 78. It would then result in the subsequent cleavage of the ester bond between the D-Tyr and the tRNA
Step 1. The 2' OH of the ribose abstracts a proton from a water which activates it to nucleophilically attack the carbonyl carbon.
Step 2. The protonation of the ester oxygen initiates an elimination from the oxyanion which results in the cleavage of the ester bond which releases D-Tyr from tRNA.
Chemical components: bimolecular nucleophilic addition, overall product formed, unimolecular elimination by the conjugate base, intermediate collapse, overall reactant used, intermediate formation, proton transfer
References: Mechanism of chiral proofreading during translation of the genetic code. (PMID:24302572)

Catalytic residues:
- Thr80 (Thr80 in PDB 1j7g chain A, CATH 3.50.80.10), main-N: electrostatic stabiliser
- Phe79 (Phe79 in PDB 1j7g chain A, CATH 3.50.80.10), main-N: electrostatic stabiliser
- Gln78 (Gln78 in PDB 1j7g chain A, CATH 3.50.80.10): electrostatic stabiliser
- Thr80 (Thr80 in PDB 1j7g chain A, CATH 3.50.80.10): nucleofuge, nucleophile, proton acceptor, proton donor
